TRNA-queuosine biosynthesis in Synechococcus sp. (strain RCC307)

Class: tRNA modification

Member: S-adenosylmethionine:tRNA ribosyltransferase-isomerase, gene queA (SynRCC307_1792), UniProt A5GUY6, EC 2.4.99.17
  7-aminomethyl-7-carbaguanosine(34) in tRNA + S-adenosyl-L-methionine = epoxyqueuosine(34) in tRNA + adenine + L-methionine + 2 H(+) [RHEA:32155]
  Location: Cytoplasm
  Evidence for the pathway: by sequence model
Member: Epoxyqueuosine reductase, gene queG (SynRCC307_0007), UniProt A5GPV1, EC 1.17.99.6
  epoxyqueuosine(34) in tRNA + AH2 = queuosine(34) in tRNA + A + H2O [RHEA:32159]
  Cofactors: cob(II)alamin, [4Fe-4S] cluster
  Location: Cytoplasm
  Function: Catalyzes the conversion of epoxyqueuosine (oQ) to queuosine (Q), which is a hypermodified base found in the wobble positions of tRNA(Asp), tRNA(Asn), tRNA(His) and tRNA(Tyr).
  Evidence for the pathway: by sequence model
